Pathway: protoporphyrin-IX biosynthesis
Organism: Pseudoalteromonas translucida (strain TAC 125)

Class: Porphyrin-containing compound metabolism

Sub-pathway: 5-aminolevulinate from L-glutamyl-tRNA(Glu)
Step 1 of 2: Glutamyl-tRNA reductase, gene hemA (PSHAa1057), UniProt Q3IK96, EC 1.2.1.70
  (S)-4-amino-5-oxopentanoate + tRNA(Glu) + NADP(+) = L-glutamyl-tRNA(Glu) + NADPH + H(+) [RHEA:12344]
  Evidence for the pathway: by sequence model
Step 2 of 2: Glutamate-1-semialdehyde 2,1-aminomutase, gene hemL (PSHAa2255), UniProt Q3IHS1, EC 5.4.3.8
  (S)-4-amino-5-oxopentanoate = 5-aminolevulinate [RHEA:14265]
  Cofactors: pyridoxal 5'-phosphate
  Location: Cytoplasm
  Evidence for the pathway: by sequence model

Sub-pathway: coproporphyrinogen-III from 5-aminolevulinate
Step 4 of 4: Uroporphyrinogen decarboxylase, gene hemE (PSHAa2899), UniProt Q3IJU2, EC 4.1.1.37
  uroporphyrinogen III + 4 H(+) = coproporphyrinogen III + 4 CO2 [RHEA:19865]
  Location: Cytoplasm
  Evidence for the pathway: by sequence model
